Pathway figure: Neuronal cell death pathways may be divided into necrotic pathways, caspase-independent apoptotic pathway, and caspase-dependent apoptotic pathway
Paper: Reprogramming the Host Response in Bacterial Meningitis: How Best To Improve Outcome?. M. van der Flier, et al. Clin Microbiol Rev. 2003 Jul;16(3):415-429. PMC164224, F5
Text mining of the figure suggests these Homo sapiens genes: CASP8, CASP1, PARP3, CASP12, PARP10, PARP2, CASP4, CASP10, PARP1, PARP4, TNKS2, TNKS, CASP7, PARP8, AIFM1, PARP9, CASP9, TNF, PARP14, CASP3, PARP11, CASP6, PARP12, PARP16, PARP6, CASP14, CASP2, PARP15, CASP5, TIPARP

Caption: Neuronal cell death pathways may be divided into necrotic pathways, caspase-independent apoptotic pathway, and caspase-dependent apoptotic pathway. Bacterial and host oxidants cause damage to cell membranes via lipid peroxidation, leading to loss of membrane integrity and depolarization and finally necrotic cell death. Oxidants also cause DNA damage, resulting in the energy-consuming activation of the poly(ADP-ribose) polymerase (PARP). When DNA repair is futile because of the magnitude of the damage, massive energy depletion will cause necrotic cell death. Oxidants, high concentrations of excitatory amino acids (EAA), and bacterial toxins such as the pneumolysin of S. pneumoniae or the hemolysin of S. agalactiae all cause increased cytosolic free calcium levels. This may result in PARP activation and contribute to necrotic death but primarily causes damage to the mitochondrial outermembranes with PARP-dependent release of apoptosis-inducing factor (AIF). Free cytosolic apoptosis-inducing factor will move into the nucleus and cause chromatin condensation and apoptotic cell death. Release of inflammatory mediators such as TNF-α in response to the invading bacterial pathogens will result in activation of caspases. This results in activation of the apoptotic pathway and will also inhibit necrosis through inactivation of PARP. Release of cytochrome c from mitochondria following mitochondrial damage in response to increased cytosolic free calcium levels also causes activation of caspases and apoptotic death. As indicated in the figure, several crossroads exist between the different death pathways. In many cases, both necrotic and apoptotic cell death may be revealed on histologic examination.
